Figure shows selected subnetworks of the differential network for Liver tissue in Diabetes
Non parametric differential network analysis: a tool for unveiling specific molecular signatures. Pietro Hiram Guzzi, et al. BMC Bioinformatics. 2024;25(NA). PMC11575037, F3

The figure shows selected subnetworks of the differential network for Liver tissue in Diabetes. In detail, starting from the differential network, we highlighted the genes involved in the pathways resulted from enriched analysis in different colours, whereas the genes not involved in pathways are identified in grey. In particular, the genes involved in Cytokine-cytokine receptor interaction are coloured in purple, the genes involved in Inflammatory bowel disease are coloured in green, the genes involved in Viral protein interaction with cytokine and cytokine receptor are coloured in pink and the genes involved in Chemokine signaling pathway are coloured in blue

Candidate Homo sapiens genes, from OCR of the figure and alias matching: CCM2, ADA, AMH, PCSK9, POMC, CYP2E1, HGF, ARG1, CCL20, CCR2, CD28, DNAJC27, CCL5, RORC, MPO, AQP9, NPPC, DPP4, TRIB3, NR4A1, ACACA, LCN2, GGT1, CCR7, TBX21, SIRT3, NCR1, AIM2, CD3E, TMEM26, GCK, IFNG, ABCA1, CD86, STEAP4, ADM2, RIPK3, USP18, AGTR1, SOCS1, TRPM2, GPER1, ATF3, PRKCZ, ACE2, TRPV4, MERTK, NLRP3, STAT4, NRG4, ACE, ABO, RORA, ADAM28, TREM2, CX3CR1, PPARG, MME, CYP27B1, SARM1, CCL4, GPR84, KLB, PDE3B, TINCR, NR3C2, F2RL1, KCP, AGAP2, NRG1, LY86, SHBG, CCR6, TNF, DUSP14, OSM, CD248, CD8A, NAPSA
